Signed pathway graph from Reactome. Organism: Homo sapiens.

MPG glycosylase:3-methyladenine complex is a complex of UniProt:P29372 MPG
MPG glycosylase:ethenoadenine complex is a complex of UniProt:P29372 MPG
MPG glycosylase:hypoxanthine complex is a complex of UniProt:P29372 MPG
hOGG1 glycosylase:8-oxo guanine complex is a complex of OGG1
hOGG1 glycosylase: formamidopyrimidine complex is a complex of OGG1
MYH glycosylase:adenine complex is a complex of MUTYH

Genes (3): MPG, MUTYH, OGG1

Pathway: Recognition and association of DNA glycosylase with site containing an affected purine